NLGN2: pathway-derived functional interactions
Reactome functional interaction network. Organism: Homo sapiens.

- NLGN2 is functionally linked, without direction, to [same complex, shared input] CASK, DBNL, DLG2, DLG3, DLG4, DLGAP1, DLGAP2, DLGAP3, DLGAP4, EPB41, EPB41L2, EPB41L3, EPB41L5, GRM1, GRM5, HOMER1, HOMER2, HOMER3, NRXN1, NRXN2, NRXN3, SHANK1, SHANK2, SHANK3.